Organism: Bos taurus
Type: enzyme
EC: 2.7.12.1
General function: Involved in ATP binding
Specific function: Acts as a positive regulator of ERK phosphorylation downstream of fibroblast growth factor-receptor activation. Involved in the regulation of both caspase-dependent apoptosis and caspase-independent cell death. In the skin, it plays a predominant role in suppressing caspase-dependent apoptosis in response to UV stress in a range of dermal cell types.

Associated metabolites
ADP

Protein: Dual serine/threonine and tyrosine protein kinase (gene DSTYK, UniProt Q4TVR5, BMDBP01159)